Hexachlorophene
Gallus gallus, Comparative Toxicogenomics Database, MeSH D006582

Interactions in context:
- Hexachlorophene results in increased stability of and results in increased expression of APOV1 mRNA (PMID 9260869)
